One subsystem of iSBO_1134, a genome-scale metabolic model of Shigella boydii Sb227: 14 reactions and 14 genes.

- S-Adenosyl-L-homocysteine + H2O → Adenine + S-Ribosyl-L-homocysteine in the cytosol. S-adenosylhomocysteine nucleosidase (EC 3.2.2.9), encoded by pfs [SBO_0148].
- S-Ribosyl-L-homocysteine → 4,5-dihydroxy-2,3-pentanedione + L-Homocysteine in the cytosol. S-ribosylhomocysteine cleavage enzyme (EC 4.4.1.21), encoded by ygaG [SBO_2830].
- 4,5-dihydroxy-2,3-pentanedione → (2R,4S)-2-methyl-2,4-dihydroxydihydrofuran-3-one in the cytosol. 4,5-dihydroxy-2,3-pentanedione cyclization (spontaneous), spontaneous (no gene).
- H2O + (2R,4S)-2-methyl-2,4-dihydroxydihydrofuran-3-one → (2R,4S)-2-methyl-2,3,3,4-tetrahydroxytetrahydrofuran in the cytosol. (2R,4S)-2-methyl-2,3,3,4-tetrahydroxytetrahydrofuran synthesis (spontaneous), spontaneous (no gene).
- 4,5-dihydroxy-2,3-pentanedione → H2O + 4-hydroxy-5-methyl-3(2H)-furanone in the cytosol. 4,5-dihydroxy-2,3-pentanedione cyclization (spontaneous), spontaneous (no gene).
- 5-Methyltetrahydrofolate + L-Homocysteine → H+ + L-Methionine + 5,6,7,8-Tetrahydrofolate in the cytosol. Methionine synthase (EC 2.1.1.13), encoded by metH [SBO_4040] or metE [SBO_3841].
- ATP + H2O + L-Methionine → S-Adenosyl-L-methionine + Phosphate + Diphosphate in the cytosol. Methionine adenosyltransferase (EC 2.5.1.6), encoded by metK [SBO_3048].
- Hydrogen peroxide + L-Methionine → H2O + L-Methionine Sulfoxide in the cytosol. Methionine oxidation (spontaneous), spontaneous (no gene).
- L-Methionine Sulfoxide + Reduced thioredoxin → H2O + L-Methionine + Oxidized thioredoxin in the cytosol. L-methionine-S-oxide reductase (EC 1.8.4.14, 1.8.4.13), encoded by (msrA [SBO_4224] and trxC [SBO_2614]) or (msrA [SBO_4224] and trxA [SBO_3791]) or (bisC [SBO_3553] and trxC [SBO_2614]) or (bisC [SBO_3553] and trxA [SBO_3791]).
- Hydrogen peroxide + L-Methionine → H2O + L-methionine-R-sulfoxide in the cytosol. Methionine oxidation 2 (spontaneous), spontaneous (no gene).
- L-methionine-R-sulfoxide + Reduced thioredoxin → H2O + L-Methionine + Oxidized thioredoxin in the cytosol. L-methionine-R-sulfoxide reductase (EC 1.8.4.14), encoded by (yeaA [SBO_1317] and trxC [SBO_2614]) or (yeaA [SBO_1317] and trxA [SBO_3791]).
- L-Homoserine + Succinyl-CoA → CoA + O-Succinyl-L-homoserine in the cytosol. Homoserine O-succinyltransferase (EC 2.3.1.46), encoded by metA [SBO_4033].
- L-Cysteine + O-Succinyl-L-homoserine → L-Cystathionine + H+ + Succinate in the cytosol. O-succinylhomoserine lyase (L-cysteine) (EC 2.5.1.48), encoded by metB [SBO_3959].
- L-Cystathionine + H2O → L-Homocysteine + Ammonium + Pyruvate in the cytosol. Cystathionine b-lyase (EC 4.4.1.8), encoded by malY [SBO_1512] or metC [SBO_3002].

Genes: pfs, malY, metC, metK, metH, metE, msrA, trxC, trxA, bisC, yeaA, metA, ygaG, metB

Subsystem: Methionine Metabolism